Tetrahydrofolate interconversion in Streptococcus suis (strain 98HAH33)

Class: One-carbon metabolism

Member: Formate--tetrahydrofolate ligase, gene fhs (SSU98_0691), UniProt A4W0G0, EC 6.3.4.3
  (6S)-5,6,7,8-tetrahydrofolate + formate + ATP = (6R)-10-formyltetrahydrofolate + ADP + phosphate [RHEA:20221]
  Evidence for the pathway: by sequence model
Member: Bifunctional protein FolD, gene folD (SSU98_0490), UniProt A4VZV9, EC 1.5.1.5, 3.5.4.9
  (6R)-5,10-methylene-5,6,7,8-tetrahydrofolate + NADP(+) = (6R)-5,10-methenyltetrahydrofolate + NADPH [RHEA:22812]
  (6R)-5,10-methenyltetrahydrofolate + H2O = (6R)-10-formyltetrahydrofolate + H(+) [RHEA:23700]
  Function: Catalyzes the oxidation of 5,10-methylenetetrahydrofolate to 5,10-methenyltetrahydrofolate and then the hydrolysis of 5,10-methenyltetrahydrofolate to 10-formyltetrahydrofolate.
  Evidence for the pathway: by sequence model
Member: Serine hydroxymethyltransferase, gene glyA (SSU98_0850), UniProt A4W0W9, EC 2.1.2.1
  (6R)-5,10-methylene-5,6,7,8-tetrahydrofolate + glycine + H2O = (6S)-5,6,7,8-tetrahydrofolate + L-serine [RHEA:15481]
  Cofactors: pyridoxal 5'-phosphate
  Location: Cytoplasm
  Function: Catalyzes the reversible interconversion of serine and glycine with tetrahydrofolate (THF) serving as the one-carbon carrier. This reaction serves as the major source of one-carbon groups required for the biosynthesis of purines, thymidylate, methionine, and other important biomolecules. Also exhibits THF-independent aldolase activity toward beta-hydroxyamino acids, producing glycine and aldehydes, via a retro-aldol mechanism.
  Evidence for the pathway: by sequence model
